AT4G22630, bifunctional inhibitor/lipid-transfer protein/seed storage 2S albumin superfamily protein (Arabidopsis thaliana)
============================================================

Lipid-related gene in the LIPID MAPS Proteome Database (LMP009912). Gene ID 828359. UniProt O49644.

Synonyms: T12H17.20
GO component: anchored component of membrane (TAS)
Domains: Bifunctional inhibitor/plant lipid transfer protein/seed storage helical domain